# Dynein axonemal particle
Organism: Homo sapiens
Source: UniProt location, location

Members (20):
1. DNAAF10, DNAAF11, DNAAF2, DNAAF3, DNAAF4, DNAAF5, DNAAF8, DNAI1, DNAI2, DNAI4, DNALI1, DYNLT2B, HSP90AB1, NME9, RUVBL1, RUVBL2, SPAG1, STIP1, WDR18, ZMYND10